UDP-glucuronate:betanin beta-D-glucuronosyltransferase
KEGG reaction R08824

Equation
Betanin + UDP-glucuronate <=> Amaranthin + UDP

Compounds
UDP (C00015, C9H14N2O12P2)
UDP-glucuronate (C00167, C15H22N2O18P2)
Amaranthin (C08537, C30H34N2O19)
Betanin (C08540, C24H26N2O13)

Substrate-product pairs
UDP / UDP-glucuronate (RC00005)
Amaranthin / Betanin (RC00049)

Pathways
Betalain biosynthesis (map00965)
Metabolic pathways (map01100)
Biosynthesis of secondary metabolites (map01110)

Modules
Betacyanin biosynthesis, L-tyrosine => amaranthin (M00961)

Enzymes
(EC 2.4.1.-)

Orthologs
amaranthin synthetase (AMASY1, K26038)

References
Sasaki N et al. Amaranthin in feather cockscombs is synthesized via glucuronylation at the cyclo-DOPA glucoside step in the betacyanin biosynthetic pathway. J Plant Res 118:439-42 (2005) PMID:16247652
